Organism: Danio rerio (Zebrafish) (Brachydanio rerio)

Member: Deoxyhypusine hydroxylase, gene dohh, UniProt Q7ZUX6, EC 1.14.99.29
  [eIF5A protein]-deoxyhypusine + AH2 + O2 = [eIF5A protein]-hypusine + A + H2O [RHEA:14101]
  Cofactors: Fe(2+)
  Function: Catalyzes the hydroxylation of the N(6)-(4-aminobutyl)-L-lysine intermediate produced by deoxyhypusine synthase/DHPS on a critical lysine of the eukaryotic translation initiation factor 5A/eIF-5A. This is the second step of the post-translational modification of that lysine into an unusual amino acid residue named hypusine. Hypusination is unique to mature eIF-5A factor and is essential for its function.
  Evidence for the pathway: by similarity

Pathway: eIF5A hypusination (protein modification) in Danio rerio (Zebrafish) (Brachydanio rerio).
